Pathway figure: LPS signaling
Paper: Increasing the Chemical Variety of Small-Molecule-Based TLR4 Modulators: An Overview. Alessio Romerio, et al. Front Immunol. 2020;11:1210. PMC7381287, Figure 1
Automatic matches of the figure's words to Homo sapiens gene names (unchecked): TIRAP, MYD88, TLR4, TBK1, IRF3, IL10, IL1B, LBP

Caption: LPS signaling. Extracellular gram-negative bacteria release LPS in the form of micelles or OMVs. OMVs and micelles containing LPS can be delivered intracellularly where LPS activates caspase-dependent responses (right). Soluble LPS-binding protein (LBP) allows CD14 to capture LPS monomers. CD14 increases the sensitivity of TLR4-MD2 for LPS and favors the re-location of the complex formed by LPS, CD14, and TLR4-MD2 in the plasma membrane lipids rafts. Once in the lipid rafts, TLR4-MD2 starts TIRAP-MyD88-dependent responses. CD14 also induces the endocytosis of LPS and TLR4-MD2. From endosomes TLR4-MD2 triggers the TRAM-TRIF pathway and thereby sustains the activation of NF-κB and the production of type I IFNs (–).
